Pathway figure: Summary and working model
Paper: Src Homology Domain 2-containing Protein-tyrosine Phosphatase-1 (SHP-1) Binds and Dephosphorylates Gα-interacting, Vesicle-associated Protein (GIV)/Girdin and Attenuates the GIV-Phosphatidylinositol 3-Kinase (PI3K)-Akt Signaling Pathway. Yash Mittal, et al. J Biol Chem. 2011 Sep 16;286(37):32404-32415. PMC3173146, FIGURE 8
Possible Homo sapiens genes, matched automatically to the figure's text: EGFR, SRC, SP110

Caption: Summary and working model. Tyrosine phosphorylation of GIV is triggered by ligands for either RTKs (i.e. EGFR) or GPCRs (i.e. LPA receptor). Activation of non-RTKs (i.e. Src) downstream of both classes of receptors can also phosphorylate GIV on identical tyrosines (). Tyrosine-phosphorylated GIV directly binds p85α and activates Class 1 PI3Ks, which in turn activate Akt. SHP-1 protein-tyrosine phosphatase is activated downstream of both RTKs and GPCRs. Activated SHP-1 is known to bind and dephosphorylate the autophosphorylation site(s) on the cytoplasmic tail of EGFR (, ) and is known to effectively dephosphorylate substrates of Src kinase (). Here we demonstrate that SHP-1 binds and dephosphorylates GIV, prevents the formation of GIV-p85α(PI3K) complexes, and thereby inhibits activation of Akt via the GIV-PI3K axis.
